Ortholog: tRNA Val
KEGG ortholog K14237
Symbol: tRNA-Val

Pathways:
* Aminoacyl-tRNA biosynthesis (map00970)

Diseases:
* MELAS syndrome (H01347)

Functional classification:
* KEGG Orthology (KO) > Brite Hierarchies > RNA family > Non-coding RNAs
* Non-coding RNAs > Transfer RNA

Genes in model organisms:
* Homo sapiens (human): TRV-CAC1-5, TRV-AAC1-2, TRV-AAC2-1, TRV-TAC1-1, TRV-AAC5-1, TRV-AAC4-1, TRV-TAC1-2, TRV-CAC1-6, TRV-CAC1-7, TRV-TAC2-1, TRV-AAC1-1, TRV-CAC4-1, TRV-TAC3-1, TRV-CAC2-1, TRV-CAC6-1, TRV-CAC1-1, TRV-TAC4-1, TRV-CAC3-1, TRV-CAC1-4, TRNAV-CAC, TRV-CAC5-1, MT-TV, TRV-AAC1-4, TRV-CAC1-2, TRV-AAC1-3, TRV-AAC1-5, TRV-AAC3-1, TRV-CAC1-3
* Mus musculus (house mouse): mt-Tv
* Drosophila melanogaster (fruit fly): trnV
* Caenorhabditis elegans (nematode): C16H3.6, C16H3.7, F12D9.5, F14H8.10, F21A3.10, F22G12.9, F35A5.10, F39B1.5, F59C12.11, F59C12.9, K03B8.18, K10C8.5, T01B4.4, T01B4.6, T01B4.7, T01B4.8, T25E4.3, W03C9.11, Y65A5A.26, Y73B6BL.283, Y7A9D.66
* Saccharomyces cerevisiae (budding yeast): YNCB0011C, YNCD0007C, YNCD0022C, YNCE0023W, YNCE0026W, YNCG0002C, YNCG0018C, YNCG0037W, YNCH0002C, YNCH0016C, YNCJ0015W, YNCK0011C, YNCK0014W, YNCL0036C, YNCM0021C, YNCM0023C, YNCM0029C, YNCO0021C, tV(UAC)Q
* Arabidopsis thaliana (thale cress): AT1G01870, AT1G12510, AT1G17670, AT1G24080, AT1G30830, AT2G03790, AT2G22110, AT2G29520, AT3G07025, AT3G11395, AT3G26747, AT3G45935, AT3G45955, AT3G45965, AT3G49925, AT3G50835, AT3G59923, AT4G01355, AT4G11985, AT4G16235, AT4G39672, AT5G02435, AT5G05985, AT5G09655, AT5G15175, AT5G38155, AT5G44375, AT5G56975, AT5G59945, AT5G64505, trnV, ArthCt112
* Escherichia coli K-12 MG1655: valT, valZ, valV, valW, valU, valX, valY
* Bacillus subtilis subsp. subtilis 168: trnJ-Val, trnD-Val, trnB-Val, trnSL-Val1, trnSL-Val2
* Rattus norvegicus (rat): Trnv
* Danio rerio (zebrafish): mt-tv
* Schizosaccharomyces pombe (fission yeast): SPOM_SPCTRNAVAL.12, SPOM_SPCTRNAVAL.09, SPOM_SPCTRNAVAL.10, SPOM_SPCTRNAVAL.11, SPOM_SPBTRNAVAL.08, SPOM_SPBTRNAVAL.07, SPOM_SPBTRNAVAL.06, SPOM_SPBTRNAVAL.05, SPOM_SPATRNAVAL.04, SPOM_SPATRNAVAL.03, SPOM_SPATRNAVAL.01, SPOM_SPATRNAVAL.02
* Oryza sativa japonica (Japanese rice): OrsajCt148, OrsajCt158
* Mycobacterium tuberculosis H37Rv: valV, valT, valU
* Pseudomonas aeruginosa PAO1: PA2775.1, PA3094.3, PA3262.2
* Synechocystis sp. PCC 6803: trnV-GAC, trnV-UAC
